The estrogen-synthetic portion of the steroidogenic pathway
Widespread Capacity for Steroid Synthesis in the Avian Brain and Song System. Sarah E. London, et al. Endocrinology. ;147(12):5975-5987. PMC2903432, F1

The estrogen-synthetic portion of the steroidogenic pathway. Aromatase, Cytochrome P450 aromatase (CYP19).

Candidate Homo sapiens genes, from OCR of the figure and alias matching: CYP11A1, STAR, GUCY2C, CD163L1, HSD3B1, CYP17A1, HSD17B1
